Biosynthesis of siderophore group nonribosomal peptides in an unnamed organism
Subsystem of iKS1317 (BioModels BIOMD0000001087), a genome-scale metabolic model of an unnamed organism. It holds 1 reaction and 1 gene.
The model assigns no subsystems; reactions are grouped by the KEGG pathway of their KEGG reaction, so a group may be only a fragment of its pathway.

1. isochorismate synthase, EC 5.4.4.2
   chorismate -> Isochorismate  (cytoplasm)
   Genes: SCO7691